Sucrose biosynthesis in Arabidopsis thaliana (Mouse-ear cress)

Class: Glycan biosynthesis

Sub-pathway: sucrose from D-fructose 6-phosphate and UDP-alpha-D-glucose
Step 1 of 2: Sucrose-phosphate synthase 1, gene SPS1 (At5g20280), UniProt Q94BT0, EC 2.4.1.14
  beta-D-fructose 6-phosphate + UDP-alpha-D-glucose = sucrose 6(F)-phosphate + UDP + H(+) [RHEA:22172]
  Regulation: Activity is regulated by phosphorylation and moderated by concentration of metabolites and light.
Step 1 of 2: Probable sucrose-phosphate synthase 2, gene SPS2 (At5g11110), UniProt Q9FY54, EC 2.4.1.14
  beta-D-fructose 6-phosphate + UDP-alpha-D-glucose = sucrose 6(F)-phosphate + UDP + H(+) [RHEA:22172]
  Regulation: Activity is regulated by phosphorylation and moderated by concentration of metabolites and light.
  Function: Plays a role in photosynthetic sucrose synthesis by catalyzing the rate-limiting step of sucrose biosynthesis from UDP-glucose and fructose- 6-phosphate. Involved in the regulation of carbon partitioning in the leaves of plants. May regulate the synthesis of sucrose and therefore play a major role as a limiting factor in the export of photoassimilates out of the leaf. Plays a role for sucrose availability that is essential for plant growth and fiber elongation. Required for nectar secretion.
Step 1 of 2: Probable sucrose-phosphate synthase 3, gene SPS3 (At1g04920), UniProt Q8RY24, EC 2.4.1.14
  beta-D-fructose 6-phosphate + UDP-alpha-D-glucose = sucrose 6(F)-phosphate + UDP + H(+) [RHEA:22172]
  Regulation: Activity is regulated by phosphorylation and moderated by concentration of metabolites and light.
  Function: Plays a role in photosynthetic sucrose synthesis by catalyzing the rate-limiting step of sucrose biosynthesis from UDP-glucose and fructose- 6-phosphate. Involved in the regulation of carbon partitioning in the leaves of plants. May regulate the synthesis of sucrose and therefore play a major role as a limiting factor in the export of photoassimilates out of the leaf. Plays a role for sucrose availability that is essential for plant growth and fiber elongation.
Step 1 of 2: Sucrose-phosphate synthase 4, gene SPS4 (At4g10120), UniProt F4JLK2, EC 2.4.1.14
  beta-D-fructose 6-phosphate + UDP-alpha-D-glucose = sucrose 6(F)-phosphate + UDP + H(+) [RHEA:22172]
  Regulation: Activity is regulated by phosphorylation and moderated by concentration of metabolites and light.
  Evidence for the pathway: by similarity
Step 2 of 2: Probable sucrose-phosphatase 1, gene SPP1 (At1g51420), UniProt Q9C8J4, EC 3.1.3.24
  sucrose 6(F)-phosphate + H2O = sucrose + phosphate [RHEA:19289]
  Cofactors: Mg(2+)
Step 2 of 2: Probable sucrose-phosphatase 2, gene SPP2 (At2g35840), UniProt Q9SJ66, EC 3.1.3.24
  sucrose 6(F)-phosphate + H2O = sucrose + phosphate [RHEA:19289]
  Cofactors: Mg(2+)
  Function: Catalyzes the final step of sucrose synthesis.
Step 2 of 2: Probable sucrose-phosphatase 3a, gene SPP3A (At3g54270), UniProt Q93WU4, EC 3.1.3.24
  sucrose 6(F)-phosphate + H2O = sucrose + phosphate [RHEA:19289]
  Cofactors: Mg(2+)
  Function: Catalyzes the final step of sucrose synthesis.
Step 2 of 2: Probable sucrose-phosphatase 3b, gene SPP3B (At3g52340), UniProt Q93XN8, EC 3.1.3.24
  sucrose 6(F)-phosphate + H2O = sucrose + phosphate [RHEA:19289]
  Cofactors: Mg(2+)
